Curated chemical-gene interactions, Comparative Toxicogenomics Database
Organism: Rattus norvegicus

The compound results in decreased expression of protein:
- Mgmt (PMID 15542103)

Compound: 4-nitrosodimethylaniline (MeSH C008651)
